ABHD14B: pathway-derived functional interactions
Reactome functional interaction network. Organism: Homo sapiens.

- ABHD14B is acted on by [expression control] CTCF.